Signaling pathways under heat stress affecting bGCs functions: A network map of pathways significantly (P < 0.05) enriched after heat stress
Evaluation of heat stress effects on cellular and transcriptional adaptation of bovine granulosa cells. Adnan Khan, et al. J Anim Sci Biotechnol. 2020;11:25. PMC7027041, F8

Regulation of signaling pathways under heat stress affecting bGCs functions: A network map of pathways significantly (P < 0.05) enriched after heat stress. The nodes are the pathways, and edges connect the genes involved in the pathway

Automatic matches of the figure's words to Homo sapiens gene names (unchecked): PRKAB1, PLK1, SOD2, AMACR, RPRM, GHR, CCNG2, TSC2, HRAS, GNG2, FOXO3, NFKB2, NFYC, CCND2, TRAF2, RFXANK, CAT, HSP90AA1, RRAS, CASP3, CTSL, HSP90B1, HSP90AB1, BAX, MRAS, SRF, HDAC1, FOS, GSS, HSPD1, RAC3, CA1, GSR, EDEM2, GSTA3, RPL15, RPLP0, PLA2G15, RNF186, PCNA, SUMF1, RPS11, MRPL21, BCAP31, HSPH1, MRPL33, CYP11A1, MRPL15, GALC, SCARB1, STAR, MRPL23, GNPTAB, RPS24, RPS26, MRPL36
Automatic matches of the figure's words to Mus musculus gene names (unchecked): Prkab1, Plk1, Sod2, Amacr, Rprm, Ghr, Ccng2, Tsc2, Hras, Gng2, Foxo3, Nfkb2, Nfyc, Ccnd2, Traf2, Rfxank, Cat, Hsp90aa1, Rras, Casp3, Ctsl, Hsp90b1, Hsp90ab1, Bax, Mras, Srf, Hdac1, Fos, Gss, Hspd1, Rac3, Gsr, Edem2, Gsta3, Rpl15, Rplp0, Pla2g15, Rnf186, Pcna, Sumf1, Rps11, Mrpl21, Bcap31, Hsph1, Mrpl33, Cyp11a1, Mrpl15, Galc, Scarb1, Star, Mrpl23, Gnptab, Rps24, Rps26, Mrpl36
